Organism: Mus musculus

Receptors in cell-cell communication lists:
- Tlr4 (Toll-like receptor 4): listed by Baccin 2020, Cain 2020, CellTalkDB, ConnectomeDB2025, LIANA mouse consensus, OmniPath ligrecextra, Skelly 2018; inferred from the human pair; ecm ligand; curators' verdict: correct; PMID 26689330, 16025156, 24480070, 23350913
- Tlr2 (Toll-like receptor 2): listed by Baccin 2020, Cain 2020, CellTalkDB, ConnectomeDB2025, LIANA mouse consensus, Skelly 2018; inferred from the human pair; ecm ligand; curators' verdict: correct; PMID 26689330, 16025156, 24480070
- Ly96 (Lymphocyte antigen 96): listed by Cain 2020, LIANA mouse consensus, OmniPath ligrecextra, Skelly 2018; PMID 32196115
- Tlr1 (Toll-like receptor 1): listed by Cain 2020, LIANA mouse consensus, OmniPath ligrecextra, Skelly 2018; PMID 32196115
- Cd44 (CD44 antigen): listed by CellTalkDB, ConnectomeDB2025; inferred from the human pair; PMID 30712922, 30776184
- P2rx4 (P2X purinoceptor 4): listed by CellTalkDB, ConnectomeDB2025; inferred from the human pair; PMID 19605353
- P2rx7 (P2X purinoceptor 7): listed by CellTalkDB, ConnectomeDB2025; inferred from the human pair; PMID 19605353
- Fgfr3 (Fibroblast growth factor receptor 3): listed by ConnectomeDB2025; inferred from the human pair; PMID 25260943
- G3X8Y8: listed by OmniPath ligrecextra; PMID 16025156, 23350913, 24480070

Ligand: Bgn
Protein name: Biglycan